MNXR152563: alpha-1,3-mannosyl-glycoprotein 4-beta-N-acetylglucosaminyltransferase

Reaction: UDP (MNXM1102128) + H(+) (MNXM1) + N(4)-{beta-D-GlcNAc-(1->2)-[beta-D-GlcNAc-(1->4)]-alpha-D-Man-(1->3)-[beta-D-GlcNAc-(1->2)-alpha-D-Man-(1->6)]-beta-D-Man-(1->4)-beta-D-GlcNAc-(1->4)-beta-D-GlcNAc}-L-Asn residue (MNXM729025) = UDP-N-acetyl-alpha-D-glucosamine (MNXM1104529) + N(4)-{beta-D-GlcNAc-(1->2)-alpha-D-Man-(1->3)-[beta-D-GlcNAc-(1->2)-alpha-D-Man-(1->6)]-beta-D-Man-(1->4)-beta-D-GlcNAc-(1->4)-beta-D-GlcNAc}-L-Asn residue (MNXM728826)
Mass and charge balanced.
EC numbers: 2.4.1.145 (alpha-1,3-mannosyl-glycoprotein 4-beta-N-acetylglucosaminyltransferase)

The same reaction in each source database:
- MetaCyc 2.4.1.145-RXN: UDP-N-acetyl-alpha-D-glucosamine + Man3(GlcNAc)4-[protein] => a {beta-D-GlcNAc-(1->2)-[beta-D-GlcNAc-(1->4)]-alpha-D-Man-(1->3)-[beta-D-GlcNAc-(1->2)-alpha-D-Man-(1->6)]-beta-D-Man-(1->4)-beta-D-GlcNAc-(1->4)-beta-D-GlcNAc}-N-Asn-[protein] + UDP + H+
- ModelSEED rxn44803: UDP-N-acetylglucosamine + 2-2-N-linked-Glycan = UDP + 24-2-N-linked-Glycan
